Automatic matches of the figure's words to Homo sapiens gene names (unchecked): KRAS, ACSL4, GPX4
Automatic matches of the figure's words to Mus musculus gene names (unchecked): Kras, Acsl4, Gpx4

Caption: Realgar-induced ferroptosis may be mediated via KRAS/Raf/MAPK. Realgar may be targeted to regulate Raf kinase, thereby further regulating the downstream JNK/ERK signaling cascade to suppress KRAS cells and exert an anticancer activity. At the same time, realgar inactivating GPX4, the ability of realgar to impair Xc- or suppress GSH synthesis can result in a buildup in the lipid peroxide levels and in an increase in ferroptotic cell death by targeting Raf-mediated Ras/MAPK pathway. Two enzymes, notably ACSL4, which are required for lipid remodeling, can convert PUFAs into PUFA-PEs. Created in BioRender.com. GPX4, glutathione peroxidase 4; ROS, reactive oxygen species; GSH, glutathione; PUFA, polyunsaturated fatty acid; PE, phosphatidylethanolamine.
Paper: Realgar-induced KRAS mutation lung cancer cell death via KRAS/Raf/MAPK mediates ferroptosis. Xiaofeng Liu, et al. Int J Oncol. 2022 Dec;61(6):157. PMC9635866, F6
Pathway figure: Realgar-induced KRAS mutation lung cancer cell death via KRAS/Raf/MAPK mediates ferroptosis
